Organism: Saccharomyces cerevisiae S288C
Source: Saccharomyces Genome Database

Targets (444):
- SNR54 (snR54), ncRNA: microarray RNA expression level
- EFB1 (YAL003W), translation elongation factor 1 subunit beta: microarray RNA expression level
- ERP2 (YAL007C), Erp2p: microarray RNA expression level
- CDC19 (YAL038W), pyruvate kinase CDC19: microarray RNA expression level
- YAL064W, uncharacterized protein: microarray RNA expression level
- YAL064W-B, uncharacterized protein: microarray RNA expression level
- YAL065C, uncharacterized protein: microarray RNA expression level
- PAU8 (YAL068C), seripauperin PAU8: microarray RNA expression level
- YAR009C, truncated gag-pol fusion protein: microarray RNA expression level
- YAR010C, gag protein: microarray RNA expression level
- PAU7 (YAR020C), seripauperin PAU7: microarray RNA expression level
- YBL005W-A, gag protein: microarray RNA expression level
- YBL005W-B, gag-pol fusion protein: microarray RNA expression level
- YBL029C-A, uncharacterized protein: chromatin immunoprecipitation-chip, cellular response to heat
- HEK2 (YBL032W), Hek2p: microarray RNA expression level
- ECM13 (YBL043W), Ecm13p: microarray RNA expression level
- PTC3 (YBL056W), type 2C protein phosphatase PTC3: microarray RNA expression level
- PRX1 (YBL064C), thioredoxin peroxidase PRX1: microarray RNA expression level
- SEF1 (YBL066C), Sef1p: microarray RNA expression level
- ATG8 (YBL078C), ubiquitin-like protein ATG8: microarray RNA expression level
- YBL111C, uncharacterized protein: microarray RNA expression level
- RCR1 (YBR005W), Rcr1p: microarray RNA expression level
- YBR012W-A, gag protein: microarray RNA expression level
- YBR012W-B, gag-pol fusion protein: microarray RNA expression level
- BAP2 (YBR068C), branched-chain amino acid permease BAP2: chromatin immunoprecipitation-chip, cellular response to heat; microarray RNA expression level
- TAT1 (YBR069C), amino acid transporter TAT1: microarray RNA expression level
- HSP26 (YBR072W), chaperone protein HSP26: chromatin immunoprecipitation-chip, cellular response to heat; microarray RNA expression level
- VID24 (YBR105C), glucose-induced degradation complex subunit VID24: microarray RNA expression level
- AMN1 (YBR158W), Amn1p: microarray RNA expression level
- CSH1 (YBR161W), mannosylinositol phosphorylceramide synthase catalytic subunit CSH1: chromatin immunoprecipitation-chip, cellular response to heat
- EHT1 (YBR177C), medium-chain fatty acid ethyl ester synthase/esterase: chromatin immunoprecipitation-chip, cellular response to heat
- OM14 (YBR230C), Om14p: microarray RNA expression level
- GPX2 (YBR244W), glutathione peroxidase GPX2: microarray RNA expression level
- ARO4 (YBR249C), 3-deoxy-7-phosphoheptulonate synthase ARO4: microarray RNA expression level
- SHM1 (YBR263W), glycine hydroxymethyltransferase SHM1: microarray RNA expression level
- YBR287W, uncharacterized protein: microarray RNA expression level
- PAU24 (YBR301W), seripauperin PAU24: microarray RNA expression level
- YCL020W, gag protein: microarray RNA expression level
- HIS4 (YCL030C), trifunctional histidinol dehydrogenase/phosphoribosyl-AMP cyclohydrolase/phosphoribosyl-ATP diphosphatase: microarray RNA expression level
- GLK1 (YCL040W), glucokinase: microarray RNA expression level
- YCL042W, uncharacterized protein: microarray RNA expression level
- CHA1 (YCL064C), L-serine/L-threonine ammonia-lyase CHA1: microarray RNA expression level
- VBA3 (YCL069W), basic amino acid transporter: microarray RNA expression level
- CIT2 (YCR005C), citrate (Si)-synthase CIT2: chromatin immunoprecipitation-chip, cellular response to heat
- HSP30 (YCR021C), Hsp30p: chromatin immunoprecipitation-chip, cellular response to heat
- FUB1 (YCR076C), Fub1p: chromatin immunoprecipitation-chip, cellular response to heat
- PAT1 (YCR077C), deadenylation-dependent mRNA-decapping factor PAT1: microarray RNA expression level
- MSH3 (YCR092C), mismatch repair protein MSH3: chromatin immunoprecipitation-chip, cellular response to heat
- YCR102C, uncharacterized protein: microarray RNA expression level
- PAU3 (YCR104W), seripauperin PAU3: microarray RNA expression level
- STP4 (YDL048C), Stp4p: microarray RNA expression level
- PMT1 (YDL095W), dolichyl-phosphate-mannose-protein mannosyltransferase PMT1: microarray RNA expression level
- OPI6 (YDL096C), Dubious open reading frame; unlikely to encode a functional protein, based on available experimental and comparative sequence data; partially overlaps verified gene PMT1/YDL095W; YDL096C is not essential: microarray RNA expression level
- EXP1 (YDL121C), Exp1p: chromatin immunoprecipitation-chip, cellular response to heat
- LYS20 (YDL182W), homocitrate synthase LYS20: chromatin immunoprecipitation-chip, cellular response to heat
- BRE4 (YDL231C), Bre4p: microarray RNA expression level
- MRH1 (YDR033W), Mrh1p: microarray RNA expression level
- YDR034C-A, uncharacterized protein: microarray RNA expression level
- YDR034C-C, gag protein: microarray RNA expression level
- YDR034C-D, gag-pol fusion protein: microarray RNA expression level
- CPP3 (YDR034W-B), cysteine-rich palmitoylated domain-containing protein CPP3: chromatin immunoprecipitation-chip, cellular response to heat
- RSM10 (YDR041W), mitochondrial 37S ribosomal protein uS10m RSM10: chromatin immunoprecipitation-chip, cellular response to heat
- BAP3 (YDR046C), amino acid transporter BAP3: chromatin immunoprecipitation-chip, cellular response to heat
- TPI1 (YDR050C), triose-phosphate isomerase TPI1: chromatin immunoprecipitation-chip, cellular response to heat
- TPS2 (YDR074W), trehalose-phosphatase TPS2: chromatin immunoprecipitation-chip, cellular response to heat
- SED1 (YDR077W), Sed1p: chromatin immunoprecipitation-chip, cellular response to heat
- ILT1 (YDR090C), Ilt1p: chromatin immunoprecipitation-chip, cellular response to heat
- YDR098C-A, gag protein: microarray RNA expression level
- YDR098C-B, gag-pol fusion protein: microarray RNA expression level
- HOM2 (YDR158W), aspartate-semialdehyde dehydrogenase: microarray RNA expression level
- YDR170W-A, gag protein: microarray RNA expression level
- CPP2 (YDR210W), cysteine-rich palmitoylated domain-containing protein CPP2: chromatin immunoprecipitation-chip, cellular response to heat
- YDR210W-A, gag protein: microarray RNA expression level
- PRP42 (YDR235W), mRNA splicing protein PRP42: chromatin immunoprecipitation-chip, cellular response to heat
- SEC26 (YDR238C), coatomer subunit beta: microarray RNA expression level
- YDR246W-A, uncharacterized protein: chromatin immunoprecipitation-chip, cellular response to heat
- RKM4 (YDR257C), ribosomal lysine N-methyltransferase: chromatin immunoprecipitation-chip, cellular response to heat
- EXG2 (YDR261C), glucan exo-1,3-beta-glucosidase: chromatin immunoprecipitation-chip, cellular response to heat
- YDR261C-C, gag protein: microarray RNA expression level
- YDR261C-D, gag-pol fusion protein: microarray RNA expression level
- YDR261W-B, gag-pol fusion protein: microarray RNA expression level
- PMP3 (YDR276C), Pmp3p: chromatin immunoprecipitation-chip, cellular response to heat
- PHM6 (YDR281C), Phm6p: microarray RNA expression level
- YDR316W-A, gag protein: microarray RNA expression level
- YDR316W-B, gag-pol fusion protein: microarray RNA expression level
- HXT7 (YDR342C), hexose transporter HXT7: chromatin immunoprecipitation-chip, cellular response to heat; microarray RNA expression level
- HXT6 (YDR343C), hexose transporter HXT6: microarray RNA expression level
- HXT3 (YDR345C), hexose transporter HXT3: chromatin immunoprecipitation-chip, cellular response to heat
- ATP22 (YDR350C), Atp22p: chromatin immunoprecipitation-chip, cellular response to heat
- YDR365W-A, gag protein: microarray RNA expression level
- YDR365W-B, gag-pol fusion protein: microarray RNA expression level
- MOR1 (YDR366C), Mor1p: microarray RNA expression level
- VPS74 (YDR372C), Vps74p: microarray RNA expression level
- ARO10 (YDR380W), phenylpyruvate decarboxylase ARO10: microarray RNA expression level
- EFT2 (YDR385W), elongation factor 2: microarray RNA expression level
- DIT2 (YDR402C), putative cytochrome P450: microarray RNA expression level
- MFA1 (YDR461W), mating pheromone a: microarray RNA expression level
- VPS60 (YDR486C), Vps60p: chromatin immunoprecipitation-chip, cellular response to heat
- GIN4 (YDR507C), protein kinase GIN4: chromatin immunoprecipitation-chip, cellular response to heat
- HSP31 (YDR533C), glutathione-independent methylglyoxalase: microarray RNA expression level
- PAU10 (YDR542W), seripauperin PAU10: microarray RNA expression level
- PMP2 (YEL017C-A), proteolipid ATPase: chromatin immunoprecipitation-chip, cellular response to heat
- IES6 (YEL044W), Ies6p: chromatin immunoprecipitation-chip, cellular response to heat
- CAN1 (YEL063C), arginine permease CAN1: chromatin immunoprecipitation-chip, cellular response to heat
- GPA2 (YER020W), guanine nucleotide-binding protein subunit alpha: chromatin immunoprecipitation-chip, cellular response to heat
- GCD11 (YER025W), translation initiation factor eIF2 subunit gamma: microarray RNA expression level
- ARB1 (YER036C), ATP-binding cassette family ATPase ARB1: microarray RNA expression level
- SAH1 (YER043C), adenosylhomocysteinase: microarray RNA expression level
- YER053C-A, uncharacterized protein: chromatin immunoprecipitation-chip, cellular response to heat
- HIS1 (YER055C), ATP phosphoribosyltransferase: microarray RNA expression level
- FCY2 (YER056C), purine-cytosine permease: microarray RNA expression level
- GPP2 (YER062C), glycerol-1-phosphatase GPP2: microarray RNA expression level
- VHR2 (YER064C), Vhr2p: chromatin immunoprecipitation-chip, cellular response to heat
- RGI1 (YER067W), Rgi1p: chromatin immunoprecipitation-chip, cellular response to heat; microarray RNA expression level
- ARG5,6 (YER069W), bifunctional acetylglutamate kinase/N-acetyl-gamma-glutamyl-phosphate reductase: chromatin immunoprecipitation-chip, cellular response to heat
- ALD5 (YER073W), aldehyde dehydrogenase (NAD(P)(+)) ALD5: microarray RNA expression level
- SSA4 (YER103W), Hsp70 family chaperone SSA4: chromatin immunoprecipitation-chip, cellular response to heat
- RTT105 (YER104W), Rtt105p: chromatin immunoprecipitation-chip, cellular response to heat
- KAP123 (YER110C), karyopherin KAP123: microarray RNA expression level
- YER137C-A, gag protein: microarray RNA expression level
- YER138C, gag-pol fusion protein: microarray RNA expression level
- YER138W-A, uncharacterized protein: microarray RNA expression level
- SCC4 (YER147C), cohesin-loading factor complex subunit SCC4: chromatin immunoprecipitation-chip, cellular response to heat
- SPI1 (YER150W), Spi1p: chromatin immunoprecipitation-chip, cellular response to heat; microarray RNA expression level
- YER159C-A, gag protein: microarray RNA expression level
- SPB4 (YFL002C), ATP-dependent RNA helicase SPB4: chromatin immunoprecipitation-chip, cellular response to heat
- YFL002W-A, gag-pol fusion protein: microarray RNA expression level
- YFL002W-B, gag protein: microarray RNA expression level
- HSP12 (YFL014W), lipid-binding protein HSP12: microarray RNA expression level
- PAU5 (YFL020C), seripauperin PAU5: microarray RNA expression level
- STE2 (YFL026W), alpha-factor pheromone receptor STE2: microarray RNA expression level
- RPL22B (YFL034C-A), 60S ribosomal protein eL22 RPL22B: microarray RNA expression level
- DAK2 (YFL053W), dihydroxyacetone kinase: microarray RNA expression level
- YFL066C, Y' element ATP-dependent helicase: microarray RNA expression level
- NIC96 (YFR002W), linker nucleoporin NIC96: microarray RNA expression level
- YFR006W, putative Xaa-Pro dipeptidase: chromatin immunoprecipitation-chip, cellular response to heat
- GCN20 (YFR009W), putative AAA family ATPase GCN20: microarray RNA expression level
- GSY1 (YFR015C), glycogen (starch) synthase GSY1: microarray RNA expression level
- IRC5 (YFR038W), putative ATPase: chromatin immunoprecipitation-chip, cellular response to heat
- DUG1 (YFR044C), metallodipeptidase: microarray RNA expression level
- HXK1 (YFR053C), hexokinase 1: chromatin immunoprecipitation-chip, cellular response to heat
- IRC7 (YFR055W), cysteine-S-conjugate beta-lyase IRC7: microarray RNA expression level
- PMA1 (YGL008C), H(+)-exporting P2-type ATPase PMA1: microarray RNA expression level
- PUF4 (YGL014W), Puf4p: microarray RNA expression level
- STT3 (YGL022W), dolichyl-diphosphooligosaccharide--protein glycosyltransferase subunit STT3: microarray RNA expression level
- CWH41 (YGL027C), mannosyl-oligosaccharide glucosidase: chromatin immunoprecipitation-chip, cellular response to heat
- OCH1 (YGL038C), initiation-specific alpha-1,6-mannosyltransferase: microarray RNA expression level
- SGF73 (YGL066W), deubiquitination module subunit SGF73: chromatin immunoprecipitation-chip, cellular response to heat
- SEC27 (YGL137W), coatomer subunit beta': microarray RNA expression level
- RCK1 (YGL158W), putative serine/threonine protein kinase RCK1: microarray RNA expression level
- ROK1 (YGL171W), RNA-dependent ATPase ROK1: chromatin immunoprecipitation-chip, cellular response to heat; microarray RNA expression level
- ADE5,7 (YGL234W), bifunctional aminoimidazole ribotide synthase/glycinamide ribotide synthase: microarray RNA expression level
- CSE1 (YGL238W), importin-alpha export receptor: microarray RNA expression level
- GUS1 (YGL245W), glutamate--tRNA ligase GUS1: microarray RNA expression level
- YGR027W-A, gag protein: microarray RNA expression level
- YGR027W-B, gag-pol fusion protein: microarray RNA expression level
- YGR035C, uncharacterized protein: chromatin immunoprecipitation-chip, cellular response to heat
- YGR038C-A, gag protein: microarray RNA expression level
- YGR038C-B, gag-pol fusion protein: microarray RNA expression level
- FMP48 (YGR052W), protein kinase FMP48: microarray RNA expression level
- YGR054W, translation initiation factor 2A: microarray RNA expression level
- PDC6 (YGR087C), indolepyruvate decarboxylase 6: microarray RNA expression level
- NNF2 (YGR089W), Nnf2p: chromatin immunoprecipitation-chip, cellular response to heat
- UTP22 (YGR090W), rRNA-processing protein UTP22: microarray RNA expression level
- DRN1 (YGR093W), Drn1p: chromatin immunoprecipitation-chip, cellular response to heat
- VAS1 (YGR094W), valine--tRNA ligase: microarray RNA expression level
- PPT1 (YGR123C), protein serine/threonine phosphatase: microarray RNA expression level
- VSB1 (YGR125W), Vsb1p: microarray RNA expression level
- THI4 (YGR144W), thiamine thiazole synthase: microarray RNA expression level
- CYS4 (YGR155W), cystathionine beta-synthase CYS4: microarray RNA expression level
- CHO2 (YGR157W), phosphatidylethanolamine N-methyltransferase: chromatin immunoprecipitation-chip, cellular response to heat; microarray RNA expression level
- YGR160W: microarray RNA expression level
- RTS3 (YGR161C), Rts3p: chromatin immunoprecipitation-chip, cellular response to heat
- YGR161C-C, gag protein: microarray RNA expression level
- YGR161C-D, gag-pol fusion protein: microarray RNA expression level
- YGR161W-A, gag protein: microarray RNA expression level
- YGR161W-B, gag-pol fusion protein: microarray RNA expression level
- RNR4 (YGR180C), ribonucleotide-diphosphate reductase subunit RNR4: microarray RNA expression level
- TYS1 (YGR185C), tyrosine--tRNA ligase TYS1: microarray RNA expression level
- TDH3 (YGR192C), glyceraldehyde-3-phosphate dehydrogenase (phosphorylating) TDH3: chromatin immunoprecipitation-chip, cellular response to heat
- ADE3 (YGR204W), trifunctional formate-tetrahydrofolate ligase/methenyltetrahydrofolate cyclohydrolase/methylenetetrahydrofolate dehydrogenase ADE3: microarray RNA expression level
- PFK1 (YGR240C), 6-phosphofructokinase subunit alpha: microarray RNA expression level
- MPC3 (YGR243W), mitochondrial pyruvate carrier: microarray RNA expression level
- SOL4 (YGR248W), 6-phosphogluconolactonase SOL4: microarray RNA expression level
- ENO1 (YGR254W), phosphopyruvate hydratase ENO1: chromatin immunoprecipitation-chip, cellular response to heat; microarray RNA expression level
- ZUO1 (YGR285C), zuotin: microarray RNA expression level
- PAU12 (YGR294W), seripauperin PAU12: microarray RNA expression level
- AIM17 (YHL021C), Aim17p: chromatin immunoprecipitation-chip, cellular response to heat
- DFP4 (YHL044W), DUP240 family protein: microarray RNA expression level
- PAU13 (YHL046C), seripauperin PAU13: microarray RNA expression level
- YHL049C, uncharacterized protein: microarray RNA expression level
- YHL050C, uncharacterized protein: microarray RNA expression level
- GPA1 (YHR005C), guanine nucleotide-binding protein subunit alpha: chromatin immunoprecipitation-chip, cellular response to heat
- YHR020W, proline--tRNA ligase: microarray RNA expression level
- YHR022C, uncharacterized protein: microarray RNA expression level
- RPN1 (YHR027C), proteasome regulatory particle base subunit RPN1: microarray RNA expression level
- FSH1 (YHR049W), putative serine hydrolase: microarray RNA expression level
- CUP1-1 (YHR053C), metallothionein CUP1-1: microarray RNA expression level
- CUP1-2 (YHR055C), metallothionein CUP1-2: microarray RNA expression level
- QNS1 (YHR074W), glutamine-dependent NAD(+) synthetase: microarray RNA expression level
- BZZ1 (YHR114W), Bzz1p: microarray RNA expression level
- TOM71 (YHR117W), protein channel TOM71: microarray RNA expression level
- SET1 (YHR119W), histone methyltransferase SET1: microarray RNA expression level
- FUR1 (YHR128W), uracil phosphoribosyltransferase: microarray RNA expression level
- ARO9 (YHR137W), aromatic-amino-acid:2-oxoglutarate transaminase: microarray RNA expression level
- SPS100 (YHR139C), Sps100p: microarray RNA expression level
- RTT107 (YHR154W), Rtt107p: chromatin immunoprecipitation-chip, cellular response to heat
- MPC2 (YHR162W), mitochondrial pyruvate carrier: chromatin immunoprecipitation-chip, cellular response to heat
- ENO2 (YHR174W), phosphopyruvate hydratase ENO2: microarray RNA expression level
- OYE2 (YHR179W), NADPH dehydrogenase: chromatin immunoprecipitation-chip, cellular response to heat
- GND1 (YHR183W), phosphogluconate dehydrogenase (decarboxylating) GND1: microarray RNA expression level
- BAT1 (YHR208W), branched-chain-amino-acid transaminase BAT1: microarray RNA expression level
- FLO5 (YHR211W), flocculin FLO5: microarray RNA expression level
- YHR213W, uncharacterized protein: microarray RNA expression level
- YHR213W-A, uncharacterized protein: microarray RNA expression level
- YHR214C-B, gag-pol fusion protein: microarray RNA expression level
- YHR214C-C, gag protein: microarray RNA expression level
- IMD2 (YHR216W), IMP dehydrogenase IMD2: microarray RNA expression level
- YHR218W, uncharacterized protein: microarray RNA expression level
- FAA3 (YIL009W), long-chain fatty acid-CoA ligase FAA3: microarray RNA expression level
- TIR3 (YIL011W), Tir3p: chromatin immunoprecipitation-chip, cellular response to heat
- BAR1 (YIL015W), aspartyl protease BAR1: microarray RNA expression level
- SYG1 (YIL047C), Syg1p: microarray RNA expression level
- PCL7 (YIL050W), Pcl7p: microarray RNA expression level
- MMF1 (YIL051C), isoleucine biosynthesis protein MMF1: microarray RNA expression level
- YIL060W, uncharacterized protein: microarray RNA expression level
- RNR3 (YIL066C), ribonucleotide-diphosphate reductase subunit RNR3: microarray RNA expression level
- RPN2 (YIL075C), proteasome regulatory particle base subunit RPN2: microarray RNA expression level
- THS1 (YIL078W), threonine--tRNA ligase THS1: microarray RNA expression level
- SGA1 (YIL099W), glucan 1,4-alpha-glucosidase: microarray RNA expression level
- SEC24 (YIL109C), COPII subunit SEC24: microarray RNA expression level
- SIM1 (YIL123W), putative glucosidase SIM1: microarray RNA expression level
- TAO3 (YIL129C), Tao3p: microarray RNA expression level
- SLN1 (YIL147C), histidine kinase: microarray RNA expression level
- SUC2 (YIL162W), beta-fructofuranosidase SUC2: microarray RNA expression level
- IMA3 (YIL172C), oligo-1,6-glucosidase IMA3: microarray RNA expression level
- PAU14 (YIL176C), seripauperin PAU14: microarray RNA expression level
- GAT4 (YIR013C), Gat4p: microarray RNA expression level
- PAU15 (YIR041W), seripauperin PAU15: microarray RNA expression level
- VTC4 (YJL012C), Vtc4p: microarray RNA expression level
- RNR2 (YJL026W), ribonucleotide-diphosphate reductase subunit RNR2: microarray RNA expression level
- KAR2 (YJL034W), Hsp70 family ATPase KAR2: chromatin immunoprecipitation-chip, cellular response to heat
- NSP1 (YJL041W), FG-nucleoporin NSP1: microarray RNA expression level
- PRY1 (YJL079C), sterol-binding protein: microarray RNA expression level
- ARG3 (YJL088W), ornithine carbamoyltransferase: chromatin immunoprecipitation-chip, cellular response to heat
- YJL107C, uncharacterized protein: chromatin immunoprecipitation-chip, cellular response to heat
- NCA3 (YJL116C), SUN family protein NCA3: microarray RNA expression level
- NIT2 (YJL126W), deaminated glutathione amidase: chromatin immunoprecipitation-chip, cellular response to heat
- ACO2 (YJL200C), aconitate hydratase ACO2: microarray RNA expression level
- OPT1 (YJL212C), oligopeptide transporter OPT1: microarray RNA expression level
- IMA4 (YJL221C), oligo-1,6-glucosidase IMA4: microarray RNA expression level
- PAU1 (YJL223C), seripauperin PAU1: microarray RNA expression level
- YJR015W, uncharacterized protein: microarray RNA expression level
- ILV3 (YJR016C), dihydroxy-acid dehydratase ILV3: microarray RNA expression level
- YJR026W, gag protein: microarray RNA expression level
- YJR027W, gag-pol fusion protein: microarray RNA expression level
- YJR028W, gag protein: microarray RNA expression level
- YJR029W, gag-pol fusion protein: microarray RNA expression level
- RBH2 (YJR030C), Rbh2p: microarray RNA expression level
- CCT5 (YJR064W), chaperonin-containing T-complex subunit CCT5: microarray RNA expression level
- CPA2 (YJR109C), carbamoyl-phosphate synthase (glutamine-hydrolyzing) CPA2: chromatin immunoprecipitation-chip, cellular response to heat
- YMR1 (YJR110W), phosphatidylinositol-3-phosphatase YMR1: chromatin immunoprecipitation-chip, cellular response to heat
- RSM7 (YJR113C), mitochondrial 37S ribosomal protein uS7m RSM7: chromatin immunoprecipitation-chip, cellular response to heat
- YJR115W, uncharacterized protein: chromatin immunoprecipitation-chip, cellular response to heat
- RPS5 (YJR123W), 40S ribosomal protein uS7 RPS5: microarray RNA expression level
- PMT4 (YJR143C), dolichyl-phosphate-mannose-protein mannosyltransferase: microarray RNA expression level
- HMS2 (YJR147W), Hms2p: microarray RNA expression level
- DAN1 (YJR150C), Dan1p: microarray RNA expression level
- HXT16 (YJR158W), hexose transporter HXT16: microarray RNA expression level
- SOR1 (YJR159W), L-iditol 2-dehydrogenase SOR1: microarray RNA expression level
- COS5 (YJR161C), Cos5p: microarray RNA expression level
- AIM26 (YKL037W), Aim26p: chromatin immunoprecipitation-chip, cellular response to heat
- PHD1 (YKL043W), Phd1p: microarray RNA expression level
- FBA1 (YKL060C), fructose-bisphosphate aldolase FBA1: chromatin immunoprecipitation-chip, cellular response to heat
- MSN4 (YKL062W), stress-responsive transcriptional activator MSN4: microarray RNA expression level
- PSG1 (YKL077W), Psg1p: microarray RNA expression level
- TEF4 (YKL081W), translation elongation factor EF1B gamma: microarray RNA expression level
- CWP1 (YKL096W), Cwp1p: microarray RNA expression level
- OAC1 (YKL120W), Oac1p: microarray RNA expression level
- PGM1 (YKL127W), phosphoglucomutase PGM1: microarray RNA expression level
- GPM1 (YKL152C), phosphoglycerate mutase GPM1: microarray RNA expression level
- YKL153W: microarray RNA expression level
- RPL17A (YKL180W), 60S ribosomal protein uL22 RPL17A: microarray RNA expression level
- PRS1 (YKL181W), ribose phosphate diphosphokinase subunit PRS1: microarray RNA expression level
- ADD66 (YKL206C), Add66p: microarray RNA expression level
- UBA1 (YKL210W), E1 ubiquitin-activating protein UBA1: microarray RNA expression level
- URA1 (YKL216W), dihydroorotate dehydrogenase: microarray RNA expression level
- PAU16 (YKL224C), seripauperin PAU16: microarray RNA expression level
- YKR018C, uncharacterized protein: microarray RNA expression level
- GAP1 (YKR039W), amino acid permease GAP1: chromatin immunoprecipitation-chip, cellular response to heat
- TIF1 (YKR059W), translation initiation factor eIF4A: microarray RNA expression level
- PSR1 (YLL010C), phosphatase: microarray RNA expression level
- SSA2 (YLL024C), Hsp70 family chaperone SSA2: chromatin immunoprecipitation-chip, cellular response to heat
- HSP104 (YLL026W), chaperone ATPase HSP104: chromatin immunoprecipitation-chip, cellular response to heat
- YLR035C-A, gag-pol fusion protein: microarray RNA expression level
- PAU23 (YLR037C), seripauperin PAU23: microarray RNA expression level
- PDC1 (YLR044C), indolepyruvate decarboxylase 1: microarray RNA expression level
- SHM2 (YLR058C), glycine hydroxymethyltransferase SHM2: chromatin immunoprecipitation-chip, cellular response to heat
- PER33 (YLR064W), Per33p: chromatin immunoprecipitation-chip, cellular response to heat
- ERG27 (YLR100W), 3-keto-steroid reductase: microarray RNA expression level
- PDC5 (YLR134W), indolepyruvate decarboxylase 5: microarray RNA expression level
- YLR152C, uncharacterized protein: chromatin immunoprecipitation-chip, cellular response to heat
- ACS2 (YLR153C), acetate--CoA ligase ACS2: microarray RNA expression level
- YLR157C-A, gag protein: microarray RNA expression level
- YLR157C-B, gag-pol fusion protein: microarray RNA expression level
- YLR162W, uncharacterized protein: microarray RNA expression level
- TFS1 (YLR178C), Tfs1p: microarray RNA expression level
- NCW2 (YLR194C), Ncw2p: microarray RNA expression level
- FRE1 (YLR214W), ferric/cupric-chelate reductase: microarray RNA expression level
- YLR227W-A, gag protein: microarray RNA expression level
- YLR227W-B, gag-pol fusion protein: microarray RNA expression level
- THI7 (YLR237W), thiamine transporter THI7: microarray RNA expression level
- RCK2 (YLR248W), serine/threonine protein kinase RCK2: chromatin immunoprecipitation-chip, cellular response to heat
- YEF3 (YLR249W), translation elongation factor EF-3: microarray RNA expression level
- YLR256W-A, gag protein: microarray RNA expression level
- YLR257W, uncharacterized protein: microarray RNA expression level
- GSY2 (YLR258W), glycogen (starch) synthase GSY2: chromatin immunoprecipitation-chip, cellular response to heat
- TMA10 (YLR327C), Tma10p: chromatin immunoprecipitation-chip, cellular response to heat; microarray RNA expression level
- VRP1 (YLR337C), Vrp1p: microarray RNA expression level
- RPP0 (YLR340W), 60S ribosomal protein uL10 RPP0: microarray RNA expression level
- FKS1 (YLR342W), 1,3-beta-D-glucan synthase: microarray RNA expression level
- ILV5 (YLR355C), ketol-acid reductoisomerase: microarray RNA expression level
- ADE13 (YLR359W), adenylosuccinase ADE13: microarray RNA expression level
- SFP1 (YLR403W), zinc-coordinating transcription factor SFP1: chromatin immunoprecipitation-chip, cellular response to heat
- YLR410W-A, gag protein: microarray RNA expression level
- CRN1 (YLR429W), coronin: microarray RNA expression level
- SST2 (YLR452C), GTPase-activating protein SST2: microarray RNA expression level
- YLR460C, uncharacterized protein: microarray RNA expression level
- PAU4 (YLR461W), seripauperin PAU4: microarray RNA expression level
- YLR462W, uncharacterized protein: microarray RNA expression level
- YLR464W, uncharacterized protein: microarray RNA expression level
- YRF1-4 (YLR466W), Y' element ATP-dependent helicase protein 1 copy 4: microarray RNA expression level
- YML039W, gag-pol fusion protein: microarray RNA expression level
- YML040W, gag protein: microarray RNA expression level
- RRN11 (YML043C), Rrn11p: microarray RNA expression level
- YML045W, gag-pol fusion protein: microarray RNA expression level
- YML045W-A, gag protein: microarray RNA expression level
- IMD4 (YML056C), IMP dehydrogenase IMD4: microarray RNA expression level
- HUG1 (YML058W-A), Hug1p: microarray RNA expression level
- HMG1 (YML075C), hydroxymethylglutaryl-CoA reductase (NADPH) HMG1: microarray RNA expression level
- TSL1 (YML100W), trehalose 6-phosphate synthase/phosphatase complex subunit: chromatin immunoprecipitation-chip, cellular response to heat
- YML100W-A, uncharacterized protein: chromatin immunoprecipitation-chip, cellular response to heat
- PML39 (YML107C), Pml39p: microarray RNA expression level
- ZDS2 (YML109W), Zds2p: microarray RNA expression level
- TAF8 (YML114C), Taf8p: microarray RNA expression level
- VAN1 (YML115C), Van1p: microarray RNA expression level
- NAB6 (YML117W), Nab6p: microarray RNA expression level
- YML131W, uncharacterized protein: chromatin immunoprecipitation-chip, cellular response to heat; microarray RNA expression level
- YML133C, Y' element ATP-dependent helicase: microarray RNA expression level
- EIS1 (YMR031C), Eis1p: chromatin immunoprecipitation-chip, cellular response to heat
- HOF1 (YMR032W), formin-binding protein HOF1: chromatin immunoprecipitation-chip, cellular response to heat
- YMR045C, gag-pol fusion protein: microarray RNA expression level
- YMR046C, gag protein: microarray RNA expression level
- YMR046W-A: microarray RNA expression level
- YMR050C, gag-pol fusion protein: microarray RNA expression level
- YMR051C, gag protein: microarray RNA expression level
- YMR084W, putative glutamine--fructose-6-phosphate transaminase: chromatin immunoprecipitation-chip, cellular response to heat
- ADE17 (YMR120C), bifunctional phosphoribosylaminoimidazolecarboxamide formyltransferase/IMP cyclohydrolase ADE17: chromatin immunoprecipitation-chip, cellular response to heat
- DDR48 (YMR173W), DNA damage-responsive protein 48: microarray RNA expression level
- YMR173W-A: microarray RNA expression level
- RPS10B (YMR230W), 40S ribosomal protein eS10 RPS10B: chromatin immunoprecipitation-chip, cellular response to heat
- HOR7 (YMR251W-A), Hor7p: chromatin immunoprecipitation-chip, cellular response to heat
- RRN9 (YMR270C), Rrn9p: microarray RNA expression level
- HAS1 (YMR290C), ATP-dependent RNA helicase HAS1: chromatin immunoprecipitation-chip, cellular response to heat
- NIP1 (YMR309C), translation initiation factor eIF3 core subunit c: microarray RNA expression level
- DIA1 (YMR316W), Dia1p: microarray RNA expression level
- PAU19 (YMR325W), seripauperin PAU19: microarray RNA expression level
- NCE103 (YNL036W), carbonate dehydratase NCE103: microarray RNA expression level
- YNL054W-A, gag protein: microarray RNA expression level
- AQR1 (YNL065W), Aqr1p: chromatin immunoprecipitation-chip, cellular response to heat
- RPS7B (YNL096C), 40S ribosomal protein eS7 RPS7B: chromatin immunoprecipitation-chip, cellular response to heat
- ESBP6 (YNL125C), Esbp6p: chromatin immunoprecipitation-chip, cellular response to heat
- NRK1 (YNL129W), ribosylnicotinamide kinase: chromatin immunoprecipitation-chip, cellular response to heat
- YNL193W, uncharacterized protein: chromatin immunoprecipitation-chip, cellular response to heat
- SSB2 (YNL209W), Hsp70 family ATPase SSB2: microarray RNA expression level
- ADE12 (YNL220W), adenylosuccinate synthase: chromatin immunoprecipitation-chip, cellular response to heat; microarray RNA expression level
- POP1 (YNL221C), ribonuclease P/MRP protein subunit POP1: chromatin immunoprecipitation-chip, cellular response to heat
- ATG2 (YNL242W), Atg2p: microarray RNA expression level
- TOF1 (YNL273W), Tof1p: microarray RNA expression level
- GOR1 (YNL274C), glyoxylate reductase: microarray RNA expression level
- YNL284C-A, gag protein: microarray RNA expression level
- YNL284C-B, gag-pol fusion protein: microarray RNA expression level
- EGT2 (YNL327W), Egt2p: microarray RNA expression level
- PEX6 (YNL329C), AAA family ATPase peroxin 6: microarray RNA expression level
- AGA1 (YNR044W), Aga1p: microarray RNA expression level
- LYS9 (YNR050C), saccharopine dehydrogenase (NADP+, L-glutamate-forming): microarray RNA expression level
- FRE4 (YNR060W), ferric-chelate reductase: microarray RNA expression level
- YNR071C, aldose 1-epimerase superfamily protein: microarray RNA expression level
- HXT17 (YNR072W), hexose transporter HXT17: microarray RNA expression level
- MAN2 (YNR073C), putative mannitol dehydrogenase: microarray RNA expression level
- PAU6 (YNR076W), seripauperin PAU6: microarray RNA expression level
- YOL014W, uncharacterized protein: chromatin immunoprecipitation-chip, cellular response to heat; microarray RNA expression level
- CMK2 (YOL016C), calmodulin-dependent protein kinase CMK2: microarray RNA expression level
- ADH1 (YOL086C), alcohol dehydrogenase ADH1: microarray RNA expression level
- IZH4 (YOL101C), Izh4p: microarray RNA expression level
- YOL103W-A, gag protein: microarray RNA expression level
- YOL103W-B, gag-pol fusion protein: microarray RNA expression level
- ALR1 (YOL130W), Mg(2+) transporter ALR1: chromatin immunoprecipitation-chip, cellular response to heat
- ARG8 (YOL140W), acetylornithine transaminase: chromatin immunoprecipitation-chip, cellular response to heat
- YOL150C: microarray RNA expression level
- GRE2 (YOL151W), methylglyoxal reductase (NADPH-dependent) GRE2: microarray RNA expression level
- ZPS1 (YOL154W), Zps1p: microarray RNA expression level
- IMA2 (YOL157C), oligo-1,6-glucosidase IMA2: microarray RNA expression level
- ENB1 (YOL158C), Enb1p: chromatin immunoprecipitation-chip, cellular response to heat; microarray RNA expression level
- PAU20 (YOL161C), seripauperin PAU20: microarray RNA expression level
- TIR4 (YOR009W), Tir4p: microarray RNA expression level
- TIR2 (YOR010C), putative GPI-anchored mannoprotein: microarray RNA expression level
- AKR2 (YOR034C), putative palmitoyltransferase AKR2: microarray RNA expression level
- STD1 (YOR047C), Std1p: chromatin immunoprecipitation-chip, cellular response to heat
- LPL1 (YOR059C), putative hydrolase: microarray RNA expression level
- RKI1 (YOR095C), ribose-5-phosphate isomerase RKI1: microarray RNA expression level
- ADE2 (YOR128C), phosphoribosylaminoimidazole carboxylase ADE2: chromatin immunoprecipitation-chip, cellular response to heat
- PDR5 (YOR153W), ATP-binding cassette multidrug transporter PDR5: chromatin immunoprecipitation-chip, cellular response to heat
- PNS1 (YOR161C), Pns1p: chromatin immunoprecipitation-chip, cellular response to heat
- YOR192C-A, gag protein: microarray RNA expression level
- YOR192C-B, gag-pol fusion protein: microarray RNA expression level
- DED1 (YOR204W), DEAD-box ATP-dependent RNA helicase DED1: microarray RNA expression level
- APC5 (YOR249C), anaphase promoting complex subunit 5: chromatin immunoprecipitation-chip, cellular response to heat
- MOD5 (YOR274W), tRNA dimethylallyltransferase: chromatin immunoprecipitation-chip, cellular response to heat
- ALA1 (YOR335C), alanine--tRNA ligase: chromatin immunoprecipitation-chip, cellular response to heat
- ALD4 (YOR374W), aldehyde dehydrogenase (NADP(+)) ALD4: microarray RNA expression level
- FIT2 (YOR382W), Fit2p: microarray RNA expression level
- FIT3 (YOR383C), Fit3p: microarray RNA expression level
- YOR385W, uncharacterized protein: microarray RNA expression level
- PAU21 (YOR394W), seripauperin PAU21: microarray RNA expression level
- CIP1 (YPL014W), Cip1p: chromatin immunoprecipitation-chip, cellular response to heat
- HST2 (YPL015C), histone deacetylase HST2: chromatin immunoprecipitation-chip, cellular response to heat
- VTC3 (YPL019C), vacuolar transporter chaperone: microarray RNA expression level
- SSE1 (YPL106C), adenyl-nucleotide exchange factor SSE1: microarray RNA expression level
- GIP3 (YPL137C), protein phosphatase regulator GIP3: chromatin immunoprecipitation-chip, cellular response to heat
- OYE3 (YPL171C), NADPH dehydrogenase: microarray RNA expression level
- FAS2 (YPL231W), trifunctional fatty acid synthase subunit FAS2: microarray RNA expression level
- YPL257W-A, gag protein: microarray RNA expression level
- YPL257W-B, gag-pol fusion protein: microarray RNA expression level
- DIP5 (YPL265W), dicarboxylic amino acid permease: chromatin immunoprecipitation-chip, cellular response to heat; microarray RNA expression level
- YPL278C, uncharacterized protein: microarray RNA expression level
- HSP32 (YPL280W), glutathione-independent methylglyoxalase family protein: microarray RNA expression level
- HAL1 (YPR005C), Hal1p: microarray RNA expression level
- SUT2 (YPR009W), Sut2p: chromatin immunoprecipitation-chip, cellular response to heat
- YPR137C-B, gag-pol fusion protein: microarray RNA expression level
- YPR158C-D, gag-pol fusion protein: microarray RNA expression level
- YPR158W-B, gag-pol fusion protein: microarray RNA expression level
- GPH1 (YPR160W), glycogen phosphorylase: chromatin immunoprecipitation-chip, cellular response to heat
- YPR196W, putative maltose-responsive transcription factor: chromatin immunoprecipitation-chip, cellular response to heat

Regulator: TUP1
Regulator gene: YCR084C, chromatin-silencing transcriptional regulator TUP1
